C1b-C2x:O2b+*-*+C2y:C2b-C2y; C2b-C1x:*-*:C1b+C2c-C1x+C1z; C2b-C2y:*-C1z:C1b+C2c-C2x+C2y; C2b-C2y:*-C2x:C1b+C2c-C1x+C1c; C2c-C1c:*-*:C1a+C1a+C2b-C1a+C1a+C2y; C2c-C1z:*-C2y:C1a+C1b+C2b-C1a+C1x+C1x
KEGG reaction class RC02583 (atom-type changes at the reaction centre, the different atoms and the matched atoms)

## Substrate-product pairs
* trans,trans-Farnesyl diphosphate / (+)-delta-Selinene

## Reactions
* trans,trans-Farnesyl diphosphate <=> (+)-delta-Selinene + Diphosphate (R09616)
